Protein: Bsn (bassoon (presynaptic cytomatrix protein))
Species: Rattus norvegicus
Database: PhosphoSitePlus regulatory sites
Protein type: Cytoskeletal
UniProt: O88778

Modified sites with a known effect (1):
- S2845 phosphorylation: KTLQRSLsDPKPLSP | function: molecular association, regulation | process: neural plasticity | protein binding: 14-3-3 eta (induced) | PMID 23516560
